# MetR regulon

Organism: Pseudomonas stutzeri A1501
Source: RegPrecise 3
Regulator type: Transcription factor
Regulation mode: repressor (activator)
Size: 3 genes in 3 operons
Method: comparative genomics reconstruction; positions are relative to the first gene's start codon

Regulated operons:
Operon metE
  Site: CGTGAGTTTGTTTCATT at -73 (score 4.8)
  metE (PST_2850): 5-methyltetrahydropteroyltriglutamate--homocysteine methyltransferase (EC 2.1.1.14)
Operon metR
  Site: GATGAGCCTCGCTCATC at -89 (score 4.4)
  metR (PST_2852): Homocysteine-responsive transcriptional regulator of methionine metabolism, LysR family
Operon metH
  Site: CCTGAATAATCTTCATG at -96 (score 4.2)
  metH (PST_2223): 5-methyltetrahydrofolate--homocysteine methyltransferase, B12-dependent (EC 2.1.1.13)

Biological process: Methionine biosynthesis
Effector: Homocysteine
Regulator family: LysR
Regulator locus tag: PST_2852
Regulog: MetR - Pseudomonadaceae
